Reaction: a (9Z,12E)-octadecadienoyl-containing glycerolipid (MNXM146713) + 2 FERRICYTOCHROME-B5 (MNXM726595) + 2 H2O (WATER) = a (9Z)-octadecenoyl-containing glycerolipid (MNXM65474) + 2 FERROCYTOCHROME-B5 (MNXM726613) + O2 (MNXM735438)
Not balanced or not checked.
Compounds:
- a (9Z,12E)-octadecadienoyl-containing glycerolipid (MNXM146713; chebi:88241), C18H31O*, charge 0, SMILES [*]C(=O)CCCCCCC/C=C\C/C=C/CCCCC
- FERRICYTOCHROME-B5 (MNXM726595; seedM:cpd27029), C34H30FeN4O4*, charge -1, SMILES [*][Fe-]123N4C5=CC6=C(C=C)C(C)=C(C=C7C(C)=C(CCC(=O)[O-])C(=[N+]71)[CH+]C1=C(CCC(=O)[O-])C(C)=C(C=C4C(C=C)=C5C)N12)N63
- H2O (WATER; mnx:WATER), H2O, charge 0, SMILES [H]O[H]
- a (9Z)-octadecenoyl-containing glycerolipid (MNXM65474; chebi:88240), C18H33O*, charge 0, SMILES [*]C(=O)CCCCCCC/C=C\CCCCCCCC
- FERROCYTOCHROME-B5 (MNXM726613; seedM:cpd27031), C34H30FeN4O4*, charge -2, SMILES [*][Fe-2]123N4C5=CC6=C(C=C)C(C)=C(C=C7C(C)=C(CCC(=O)[O-])C(=[N+]71)[CH+]C1=C(CCC(=O)[O-])C(C)=C(C=C4C(C=C)=C5C)N12)N63
- O2 (MNXM735438; chebi:15379), O2, charge 0, SMILES O=O

The same reaction in each source database:
- ModelSEED: O2 + 2 H+ + 2 FERROCYTOCHROME-B5 + Oleoyl-groups = 2 H2O + 2 FERRICYTOCHROME-B5 + CPD-17285

Names: acyl-lipid (9+3)-(E)-desaturase
EC numbers: 1.14.19.34 (acyl-lipid (9+3)-(E)-desaturase)
Source identifiers: ModelSEED rxn42112
MetaNetX MNXR184425
